Inhibition, Fin regeneration leads to Reduced, Swimming performance
Key event relationship 2080, AOP-Wiki
Upstream event: Inhibition, Fin regeneration
Downstream event: Reduced, Swimming performance

Taxa (evidence): teleost fish (high)
Life stages: All life stages (high)
Sex: Mixed (high)

Part of:
- Glucocorticoid Receptor Agonism Leading to Impaired Fin Regeneration (AOP 334)

Description:
- Fin regeneration is a naturally occurring process in fish (Fu et al., 2013). Fin regeneration is a complex process involving coordinated cellular processes such as cellular signaling, differentiation, and migration (Wehner & Weidinger, 2015). Commonly known signaling pathways such as activin signaling, notch signaling and wnt signaling all play a role in the process of fin regeneration (Wehner & Weidinger, 2015).
- Adequate swimming performance in fish is essential for behaviour such as foraging, predator avoidance and reproduction. Fish rely on their different fins to change direction and velocity (Fu et al., 2013).
- Without an ability to regenerate damaged fins, fish will experience a decrease in swim performance.

Biological plausibility:
- Fish use their fins to swim. Without the ability to regenerate damaged fins, swimming would take much more effort, decreasing their overall performance (Fu et al., 2013)

Empirical evidence:
- While testing three fish species (qingbo, common carp and goldfish), Fu et al. (2013) saw significant decreases in swim performance after the amputation of caudal fin. Upon regeneration of the amputated fin, all three species regained their swimming ability compared to that of control groups.

Uncertainties and inconsistencies:
No information at this time.

Known modulating factors:
No information at this time.

Quantitative understanding:
Data to characterize the quantitative relationship between fin regeneration and a decrease in swim performance is curretly lacking.

Response-response relationship:
No information at this time.

Time scale:
No information at this time.

Feedback loops:
No information at this time.

Taxonomic applicability:
- Fin regeneration has been observed in many species including the qingbo (Spinibarbus sinensis), the common carp (Cyprinus carpio) the goldfish (Carassius auratus; Fu et al., 2013), zebrafish (Danio rerio; Sengupta et al., 2012) and fathead minnow (Pimephales promelas), allowing the inferral of fin regeneration being universal to all ray-finned fish (teleost).
- Different ray-finned fish species were observed to have a decrease in swim performace following amputation of the caudal fin( Fu et al., 2013). It can be inferred that fins are crucial for the mobility of teleost fish.

References:
Fu C, Cao ZD, Fu SJ. 2013. The effects of caudal fin loss and regeneration on the swimming performance of three cyprinid fish species with different swimming capacities. The Journal of Experimental Biology 216:3164-3174. doi:10.1242/jeb.084244
Wehner D, Weidinger G. 2015. Signaling networks organizing regenerative growth of the zebrafish fin. Trends in Genetics 31 (6):336-343. http://dx.doi.org/10.1016/j.tig.2015.03.012